The Anti-Inflammatory Effects of Flavanol-Rich Lychee Fruit Extract in Rat Hepatocytes
The Anti-Inflammatory Effects of Flavanol-Rich Lychee Fruit Extract in Rat Hepatocytes. Ryota Yamanishi, et al. PLoS One. 2014;9(4):e93818. PMC3976307, F5

A pathway to activate the iNOS gene and the action of FRLFE are schematically depicted. The bold arrows indicate the decreases caused by FRLFE in this study. The proinflammatory cytokine IL-1β binds to its receptor (type I IL-1 receptor, IL1R1) to activate NF-κB through the IκB kinase (IKK) signaling pathway , . Activated IKK phosphorylates IκB-α, resulting in the degradation of IκB-α. A circled P denotes protein phosphorylation. Active NF-κB enters into the nucleus, binds to the iNOS gene promoter (κB sites), and activates transcription. FRLFE inhibits the phosphorylation of IκB-α and the nuclear translocation of NF-κB, resulting in a decrease in the nuclear levels of NF-κB. Because NF-κB also regulates the transcription of the iNOS asRNA, FRLFE reduces the level of iNOS asRNA, which interacts with and stabilizes the iNOS mRNA . Furthermore, FRLFE may interfere with the iNOS mRNA–asRNA interaction at a posttranscriptional level. Therefore, FRLFE significantly decreases the level of iNOS mRNA.
